Escherichia_coli_MG1655_HMOs (BioModels MODEL2405300001): Aminoacyl-tRNA biosynthesis
Organism: Escherichia coli
1 reaction and 2 genes.
The model assigns no subsystems; reactions are grouped by the KEGG pathway of their KEGG reaction, so a group may be only a fragment of its pathway.

1. Glutamyl-tRNA synthetase (GLUTRS), EC 6.1.1.17, 6.1.1.24
   ATP + L-Glutamate + TRNA (Glu) -> AMP + L-Glutamyl-tRNA(Glu) + Diphosphate  (cytosol)
   Genes: NP_414686.3 or NP_416899.1
   KEGG R05578; MetaNetX MNXR100295

Genes: NP_414686.3, NP_416899.1